Pathway figure: Binding of S100A8/A9 to toll-like receptor (TLR) 4 triggers the MyD88-dependent pathway, appearing to play a vital role in inflammation
Paper: S100A8/A9 in Inflammation. Siwen Wang, et al. Front Immunol. 2018;9:1298. PMC6004386, F1
Candidate Homo sapiens genes, from OCR of the figure and alias matching: S100A8, S100A9, TLR4, MYD88, TRAF6

Caption: The binding of S100A8/A9 to toll-like receptor (TLR) 4 triggers the MyD88-dependent pathway, appearing to play a vital role in inflammation. MyD88 recruits and activates IRAKs and TRAF6, which activates TAK1 via a TAB-mediated method. The activation of TAK1 facilitates the phosphorylation and activation of IKK and MAPK. Activated IKK phosphorylates and ubiquitinates I-κB, resulting in the liberation of NF-κB from inhibition. NF-κB translocates to the nucleus and induces the expression of pro-inflammatory cytokines. MAPKs, including p38, JNK, and ERK, have been demonstrated to activate c-Jun and c-fos, which translocate to the nucleus and form heterodimer AP-1, another transcription factor. Moreover, MAPK pathways are also involved in S100A8/A9-induced NF-κB activation during inflammation. The upregulated expression of pro-inflammatory genes amplifies the inflammatory response and severely destructs tissues in inflammation-associated diseases.
